Reaction: Demethyl-desacetyl-rifamycin S <=> 27-O-Demethyl-25-O-desacetylrifamycin SV
KEGG reaction R06996

[Equation]
Demethyl-desacetyl-rifamycin S <=> 27-O-Demethyl-25-O-desacetylrifamycin SV

[Compounds]
* Demethyl-desacetyl-rifamycin S (C14724, C34H41NO11)
* 27-O-Demethyl-25-O-desacetylrifamycin SV (C14725, C34H43NO11)

[Substrate-product pairs]
* Demethyl-desacetyl-rifamycin S / 27-O-Demethyl-25-O-desacetylrifamycin SV (RC01745)

[Pathways]
* Biosynthesis of ansamycins (map01051)
* Biosynthesis of secondary metabolites (map01110)
